EC 3.5.1.41: chitin deacetylase (BRENDA) (part 4 of 5)
Reaction: chitin + H2O = chitosan + acetate

Hossbach, J.; Busswinkel, F.; Kranz, A.; Wattjes, J.; Cord-Landwehr, S.; Moerschbacher, B.M. A chitin deacetylase of Podospora anserina has two functional chitin binding domains and a unique mode of action (2018), Carbohydr. Polym., 183, 1-10 .
Organisms: Podospora anserina, Podospora anserina ATCC MYA-4624, Podospora anserina DSM 980, Podospora anserina FGSC 10383, Podospora anserina S
Protein: B2AAQ0 (i.e. Pleurage anserina) [Podospora anserina, Podospora anserina ATCC MYA-4624, Podospora anserina DSM 980, Podospora anserina FGSC 10383, Podospora anserina S]
Substrates and products: acetylated chitin oligomer + H2O -> ? [Podospora anserina, Podospora anserina ATCC MYA-4624, Podospora anserina DSM 980, Podospora anserina FGSC 10383, Podospora anserina S]; acetylated chitosan oligomer + H2O -> ? (increasing activity with increasing degree of acetylation) [Podospora anserina]; alpha-chitin + H2O -> ? [Podospora anserina, Podospora anserina ATCC MYA-4624, Podospora anserina DSM 980, Podospora anserina FGSC 10383, Podospora anserina S]; beta-chitin + H2O -> ? [Podospora anserina, Podospora anserina ATCC MYA-4624, Podospora anserina DSM 980, Podospora anserina FGSC 10383, Podospora anserina S]; chitin pentamer + H2O -> ? [Podospora anserina]; colloidal chitin + H2O -> ? (high activity) [Podospora anserina, Podospora anserina ATCC MYA-4624, Podospora anserina DSM 980, Podospora anserina FGSC 10383, Podospora anserina S]; analysis of the enzyme's mode of action on chitin oligomers by quantitative mass-spectrometric sequencing [Podospora anserina, Podospora anserina ATCC MYA-4624, Podospora anserina DSM 980, Podospora anserina FGSC 10383, Podospora anserina S]
Metals and ions: Mn2+ (9% activating at 1 mM, 22.6% inhibition at 10 mM) [Podospora anserina]
Inhibitors (-): Co2+ (80.9% inhibition at 10 mM, 19.4% at 1 mM) [Podospora anserina]; EDTA (moderate inhibition at 10 mM) [Podospora anserina]; Fe2+ (70.5% inhibition at 10 mM) [Podospora anserina]; Mn2+ (9% activating at 1 mM, 22.6% inhibition at 10 mM) [Podospora anserina]; no inhibition by 100 mM acetate [Podospora anserina]; Zn2+ (98.3% inhibition at 10 mM, 68.3% at 1 mM) [Podospora anserina]
Function: evolution (the CDA from Podospora anserina (PaCDA) is closely related to Colletotrichum lindemuthianum CDA in the catalytic domain, but unique in having two chitin-binding domains. The catalytic domain of PaCDA is also functionally similar to Colletotrichum lindemuthianum CDA, though differing in detail) [Podospora anserina]; mode of action on chitin, overview [Podospora anserina]; physiological function (proposed function of the enzyme in conversion of the insoluble substrate colloidal chitin) [Podospora anserina]
Variants: generation of enzyme deletion mutants lacking one or both chitin-binding domains, CBDs [Podospora anserina]
Subunits: x * 40000, about, sequence calculation, x * 35500, recombinant enzyme, SDS-PAGE [Podospora anserina]
pH optimum: 10.5 [Podospora anserina]
pH range: 4-12 (activity range, almost linear increase of activity over the pH range 4.0-10.5) [Podospora anserina]
Temperature optimum: 55 °C (broad optimum at 40-60°C) [Podospora anserina]
Temperature range: 10-90 °C (activity range, profile overview) [Podospora anserina]
Thermal stability: 80 °C (purified recombinant enzyme, half-life is 11.8 min) [Podospora anserina]
Cloning: phylogenetic tree, recombinant expression of Strep-tagged enzyme in Hansenula polymorpha strain RB11 [Podospora anserina]
Purification: recombinant Strep-tagged enzyme from Hansenula polymorpha strain RB11 by StrepTactin affinity chromatography [Podospora anserina]
Names used: CDA [Podospora anserina]; PaCDA [Podospora anserina]; PODANS_1_4780 [Podospora anserina]

Chambon, R.; Pradeau, S.; Fort, S.; Cottaz, S.; Armand, S. High yield production of Rhizobium NodB chitin deacetylase and its use for in vitro synthesis of lipo-chitinoligosaccharide precursors (2017), Carbohydr. Res., 442, 25-30 .
Organisms: Sinorhizobium meliloti
Protein: nodB (P02963) (i.e. Ensifer meliloti or Sinorhizobium meliloti)
Substrates and products: acetylated chitosan polymer + H2O -> ? (increasing activity with increasing chain length); GlcNAc-beta-(1-4)-GlcNAc + H2O -> GlcN-beta-(1-4)-GlcN + 2 acetate; GlcNAc-beta-(1-4)-GlcNAc-beta-(1-4)-GlcN-beta-(1-4)-GlcNAc + H2O -> ?; the reaction mechanism governs the regioselectivity
KM: 0.379 mM for GlcNAc-beta-(1-4)-GlcNAc-beta-(1-4)-GlcN-beta-(1-4)-GlcNAc (pH 7.2, 30°C, recombinant His-tagged enzyme); 1.53 mM for GlcNAc-beta-(1-4)-GlcNAc (pH 7.2, 30°C, recombinant His-tagged enzyme)
kcat: 0.38 s-1 for GlcNAc-beta-(1-4)-GlcNAc (pH 7.2, 30°C, recombinant His-tagged enzyme); 0.45 s-1 for GlcNAc-beta-(1-4)-GlcNAc-beta-(1-4)-GlcN-beta-(1-4)-GlcNAc (pH 7.2, 30°C, recombinant His-tagged enzyme)
kcat/KM: 0.248 mM-1 s-1 for GlcNAc-beta-(1-4)-GlcNAc (pH 7.2, 30°C, recombinant His-tagged enzyme); 1.19 mM-1 s-1 for GlcNAc-beta-(1-4)-GlcNAc-beta-(1-4)-GlcN-beta-(1-4)-GlcNAc (pH 7.2, 30°C, recombinant His-tagged enzyme)
Subunits: x * 28500, recombinant His-tagged enzyme, SDS-PAGE
pH optimum: 7-8 (recombinant enzyme)
Temperature optimum: 30 °C (recombinant enzyme)
Cloning: gene nodB, recombinant overexpression of His-tagged enzyme NodB in Escherichia coli strain BL21(DE3), recombinant expression of Trx-NodB. The recombinant enzyme expressed in a soluble and catalytically active form is then efficiently used as biocatalyst
Purification: recombinant His-tagged enzyme from Escherichia coli strain BL21(DE3) by nickel affinity chromatography
Names used: NodB

Liu, J.; Jia, Z.; Li, S.; Li, Y.; You, Q.; Zhang, C.; Zheng, X.; Xiong, G.; Zhao, J.; Qi, C.; Yang, J. Identification and characterization of a chitin deacetylase from a metagenomic library of deep-sea sediments of the arctic ocean (2016), Gene, 590, 79-84 .
Organisms: uncultured organism
Substrates and products: 4-nitroacetanilide + H2O -> 4-nitroaniline + acetate
Function: evolution (the CdaYJ is homologous to some known chitin deacetylases and contains conserved chitin deacetylase active sites. CdaYJ protein exhibits a long N-terminal and a relative short C-terminal. Phylogenetic analysis reveals that CdaYJ shows highest homology to CDAs from Alphaproteobacteria. Construction of metagenomic library of the Arctic deep-sea sediments, phylogenetic analysis of CdaYJ); identification and characterization of a chitin deacetylase from a metagenomic library of deep-sea sediments of the arctic ocean, genotyping
Subunits: x * 43000, recombinant enzyme, SDS-PAGE
pH optimum: 7.4
pH range: 6.5-9 (over 50% of maximal activity within this range)
Temperature optimum: 28 °C
Temperature range: 20-35 °C (over 20% of maximal activity within this range)
Cloning: identification and characterization of a chitin deacetylase from a metagenomic library of deep-sea sediments of the arctic ocean, genotyping, phylogenetic analysis of CdaYJ, cdaYJ gene is subcloned into the pET-28a vector and recombinantly overexpressed in Escherichia coli strain BL21(DE3)
Names used: cdaYJ

Wang, Y.; Niu, X.; Guo, X.; Yu, H.; Liu, Z.; Zhang, Z.; Yuan, S. Heterologous expression, characterization and possible functions of the chitin deacetylases, Cda1 and Cda2, from mushroom Coprinopsis cinerea (2018), Glycobiology, 28, 318-332 .
Organisms: Coprinopsis cinerea
Substrates and products: acetylated chitosan + H2O -> ? (activity with chitosan with an acetylation degree (DDA) of 40%, no activity with chitosan with DDA of 75 or 85%); chitohexaose + H2O -> ?; glycol chitin + H2O -> ? (best substrate); Cda1 preferably deacetylates the nonreducing end residue of (GlcNAc)2, the internal or nonreducing end residue of (GlcNAc)3 and the nonreducing residue of (GlcNAc)6 after deacetylating the internal residues. Cda1 prefers chitohexaose with higher degrees of acetylation for deacetylation. Pathway of chitin deacetylation. Comparison of isozymes Cda1 and Cda2, overview. No activity of Cda1 with colloidal chitin, chitin powder, and N-acetylglucosamine; Cda2 preferably deacetylates the reducing end residue of (GlcNAc)2, the internal or reducing end residue of (GlcNAc)3 and the reducing residue of (GlcNAc)6 after deacetylating the internal residues. Cda2 shows a weaker preference for chitohexaose with varying degrees of acetylation. Pathway of chitin deacetylation. #Comparison of isozymes Cda1 and Cda2, overview. No activity of Cda2 with colloidal chitin, chitin powder, and N-acetylglucosamine; N,N',N''-triacetylchitotriose + H2O -> ?; N,N'-diacetylchitobiose + H2O -> ?
Metals and ions: Al3+ (slight activation of Cda2); Ba2+ (slight activation of Cda2); Co2+ (strong activation of Cda2); Ni2+ (strong activation of Cda2)
Inhibitors (-): Al3+; Ba2+ (slight inhibition of Cda1); Ca2+ (inhibition of Cda2); Co2+ (strong inhibition of Cda1); Cu2+ (inhibition of Cda2; strong inhibition of Cda1); EDTA (slight inhibition of Cda1 at 1-2 mM; the deacetylation activity of Cda2 is inhibited by 62 and 82% by 1 and 2 mM EDTA, respectively); Fe2+ (inhibition of Cda2); Mg2+ (inhibition of Cda2); Mn2+ (inhibition of Cda2); no or poor inhibitory effects on Cda1 by 1 mM of Fe2+, Mg2+, Ni2+, and Mn2+; Zn2+ (inhibition of Cda2; strong inhibition of Cda1)
Function: evolution (comparison of isozymes Cda1 and Cda2, sequence and structure comparison. The predicted Cda1 structure shows more hydrophobic aromatic amino acids on the surface near subsite +1 in the active site than on the surface near subsite -1, whereas the predicted Cda2 structure has more hydrophobic aromatic amino acids on the surface near subsite -1 than on the surface near subsite +1, which may be the molecular basis of the distinctive catalytic features between Cda1 and Cda2. Notably, Cda1 has a high transcription level in the nonelongating basal stipe region, whereas Cda2 has a high transcription level in the elongating apical stipe region, and the transcription level of the former is approximately five times that of the latter. Correspondingly, the molar ratio of GlcN/GlcNAc increased from 0.15 in the cell wall of the apical stipe region to 0.22 in the cell wall of the basal stipe region. Different modes of action of Cda1 and Cda2 may be related to their functions in the different stipe regions. Mode of action of Cda1 and Cda2 with chitin oligomers, overview)
pH optimum: 7.5; 9
pH stability: 6-9 (the deacetylation activity of Cda1 is essentially stable at pH 6.0-9.0); 7-9.5 (the deacetylation activity of Cda1 is essentially stable at pH 7.0-9.5)
Thermal stability: 30-50 °C (the deacetylation activity of Cda1 is essentially stable at 30-50°C); 30-60 °C (the deacetylation activity of Cda2 is essentially stable at 30-50°C)
Cloning: recombinant expression of His-tagged isozyme Cda1; recombinant expression of His-tagged isozyme Cda2
Purification: recombinant His-tagged isozyme Cda1 by nickel affinity chromatography; recombinant His-tagged isozyme Cda2 by nickel affinity chromatography
Names used: CDA1; CDA2

Raval, R.; Simsa, R.; Raval, K. Expression studies of Bacillus licheniformis chitin deacetylase in E. coli Rosetta cells (2017), Int. J. Biol. Macromol., 104, 1692-1696 .
Organisms: Bacillus licheniformis
Protein: metagenomics library construction from the soil exposed to chitin and chitosan yielding chitin modifying enzymes
Expression: up-regulated (glycerol induces the enzyme by 50%)
Cloning: gene Blcda, metagenomics library construction from the soil exposed to chitin and chitosan yielding chitin modifying enzymes, DNA and amino acid sequence determination and analysis, genotyping, recombinant expression in Escherichia coli strain Rosetta 2(DE3)
Names used: Blcda; CDA

Bhat, P.; Pawaskar, G.M.; Raval, R.; Cord-Landwehr, S.; Moerschbacher, B.; Raval, K. Expression of Bacillus licheniformis chitin deacetylase in E. coli pLysS sustainable production, purification and characterisation (2019), Int. J. Biol. Macromol., 131, 1008-1013 .
Organisms: Bacillus licheniformis
pH optimum: 8
Temperature optimum: 50 °C
Cloning: gene Blcda, recombinant expression of His-tagged enzyme in Escherichia coli pLysS, method optimization, optimized medium contains 2% glycerol, 10 g/l yeast extract and 1 g/l NaCl
Purification: recombinant His-tagged enzyme from Escherichia coli pLysS by nickel affinity chromatography
Names used: CDA

Aragunde, H.; Biarnes, X.; Planas, A. Substrate recognition and specificity of chitin deacetylases and related family 4 carbohydrate esterases (2018), Int. J. Mol. Sci., 19, E412 .
Organisms: Amylomyces rouxii, Arthrobacter sp. Hiyo8, Aspergillus nidulans, Colletotrichum lindemuthianum, Pestalotiopsis sp., Pochonia chlamydosporia, Pochonia chlamydosporia 170, Podospora anserina, Vibrio cholerae, Vibrio parahaemolyticus, Puccinia graminis f. sp. tritici, Puccinia graminis f. sp. tritici CRL 75-36-700-3, Puccinia graminis f. sp. tritici race SCCL, Sinorhizobium meliloti
Protein: CDA (P50325) (i.e. Mucor rouxii) [Amylomyces rouxii]; A0A0K2RH66 [Arthrobacter sp. Hiyo8]; CDA (B3VD85) [Aspergillus nidulans]; CDA (Q6DWK3) [Colletotrichum lindemuthianum]; CDA (A0A1L3THR9) [Pestalotiopsis sp.]; VFPPC_12006 (A0A179EY19) [Pochonia chlamydosporia, Pochonia chlamydosporia 170]; PGTG_21468 (H6QRV0) [Puccinia graminis f. sp. tritici, Puccinia graminis f. sp. tritici CRL 75-36-700-3, Puccinia graminis f. sp. tritici race SCCL]; nodB (P02963) (i.e. Sinorhizobium meliloti) [Sinorhizobium meliloti]
Natural substrates and products: substrate recognition and specificity of the chitin deacetylase. Most CDAs are highly inactive on crystalline chitin and have a preference for soluble chitins, such as glycol-chitin or chitin oligomers, as well as partially deacetylated chitin (chitosans). The inactivity on insoluble chitin is most likely due to the inaccessibility of the acetyl groups in the tightly packed chitin structure. Some CDAs contain carbohydrate binding modules (CBM) fused to the catalytic domain that seem to increase the accessibility of the chitin chains to the catalytic domain, resulting in a (slightly) enhanced deacetylase activity. Structures of the substrates of CE4 enzymes and representative deacetylated products, overview [Amylomyces rouxii]
Substrates and products: chitin + H2O -> deacetylated chitin + acetate [Arthrobacter sp. Hiyo8]; chitooligosaccharides + H2O <=> ? [Colletotrichum lindemuthianum]; chitooligosaccharides + H2O -> deacetylated chitooligosaccharides + acetate [Podospora anserina, Amylomyces rouxii, Sinorhizobium meliloti, Pestalotiopsis sp., Pochonia chlamydosporia, Pochonia chlamydosporia 170]; chitooligosaccharides + H2O -> deacetylated chitooligosaccharides + acetate (AnCDA is active towards chitooligosaccharides with a DP of 2 to 6) [Aspergillus nidulans]; chitooligosaccharides + H2O -> deacetylated chitooligosaccharides + acetate (the activity increases with the degree of acetylation. The minimal substrate is tetraacetylchitotetraose, the enzyme is not able to act on shorter substrates) [Puccinia graminis f. sp. tritici, Puccinia graminis f. sp. tritici race SCCL, Puccinia graminis f. sp. tritici CRL 75-36-700-3]; chitooligosaccharides + H2O -> deacetylated chitooligosaccharides + acetate (the enzyme from Vibrio parahaemolyticus only deacetylate DP2 and DP3 substrates) [Vibrio parahaemolyticus]; chitooligosaccharides + H2O -> deacetylated chitooligosaccharides + acetate (Vibrio cholera chitin deacetylase has a broader specificity, being active on DP2 to DP6 substrates. VcCDA is 10fold more active on DP2 than DP4 substrates, and it is highly specific for deacetylation of the penultimate residue from the non-reducing end, generating monodeacetylated products with the pattern) [Vibrio cholerae]; chitosan + H2O -> deacetylated chitosan + acetate [Podospora anserina, Arthrobacter sp. Hiyo8]; colloidal chitin + H2O -> deacetylated colloidal chitin + acetate [Puccinia graminis f. sp. tritici, Pestalotiopsis sp., Puccinia graminis f. sp. tritici race SCCL, Puccinia graminis f. sp. tritici CRL 75-36-700-3]; glycol chitin + H2O -> deacetylated glycol chitin + acetate [Podospora anserina, Amylomyces rouxii, Aspergillus nidulans, Puccinia graminis f. sp. tritici, Pochonia chlamydosporia, Pochonia chlamydosporia 170, Puccinia graminis f. sp. tritici race SCCL, Puccinia graminis f. sp. tritici CRL 75-36-700-3]; glycol chitin + H2O <=> deacetylated glycol chitin + acetate [Colletotrichum lindemuthianum]; substrate recognition and specificity of the chitin deacetylase. Most CDAs are highly inactive on crystalline chitin and have a preference for soluble chitins, such as glycol-chitin or chitin oligomers, as well as partially deacetylated chitin (chitosans). The inactivity on insoluble chitin is most likely due to the inaccessibility of the acetyl groups in the tightly packed chitin structure. Some CDAs contain carbohydrate binding modules (CBM) fused to the catalytic domain that seem to increase the accessibility of the chitin chains to the catalytic domain, resulting in a (slightly) enhanced deacetylase activity. Structures of the substrates of CE4 enzymes and representative deacetylated products, overview [Vibrio parahaemolyticus, Vibrio cholerae]; MrCDA is a specific enzyme for beta-1,4-GlcNAc polymers, such as glycol-chitin, colloidal chitin, chitosan, and chitin. IIt also deacetylates acetylxylan, but it is inactive on peptidoglycan or acetyl heparin polymers. It is active on chitooligosaccharides, and its activity increases with the degree of polymerization (DP), with triacetylchitotriose being the smallest substrate it acts on. The enzyme deacetylates its substrates following a multiple-attack mechanism, but the resulting pattern depends on the DP of the substrate: DP3, DP6, and DP7 substrates are not fully deacetylated, leaving the reducing GlcNAc unmodified, whereas DP4 and DP5 substrates are fully deacetylated. In all cases, deacetylation starts at the non-reducing end residue, and then proceeds to the neighboring monomer towards the reducing end [Amylomyces rouxii]; substrate recognition and specificity of the chitin deacetylase. Most CDAs are highly inactive on crystalline chitin and have a preference for soluble chitins, such as glycol-chitin or chitin oligomers, as well as partially deacetylated chitin (chitosans). The inactivity on insoluble chitin is most likely due to the inaccessibility of the acetyl groups in the tightly packed chitin structure. Some CDAs contain carbohydrate binding modules (CBM) fused to the catalytic domain that seem to increase the accessibility of the chitin chains to the catalytic domain, resulting in a (slightly) enhanced deacetylase activity. Structures of the substrates of CE4 enzymes and representative deacetylated products, overview. ArCE4 is active on alpha- and beta-chitin, chitosan (DA 64%), and acetylxylan. On COS substrates, activity increases with increasing DP, with higher activity against DP5 compared to DP6, and no activity on GlcNAc. The enzyme acts by a multiple-chain mechanism, as shown with DP5 substrate, where different mono- and di-deacetylated products are obtained. The first deacelylation happens at all three internal positions, whereas di-deacetylation mainly occurs at the GlcNAc unit next to the reducing end, and at either of the two other internal units (ADDAA and ADADA). Although other minor products are formed, it seems that the reducing end unit is not deacetylated [Arthrobacter sp. Hiyo8]
Substrates and products: substrate recognition and specificity of the chitin deacetylase. Most CDAs are highly inactive on crystalline chitin and have a preference for soluble chitins, such as glycol-chitin or chitin oligomers, as well as partially deacetylated chitin (chitosans). The inactivity on insoluble chitin is most likely due to the inaccessibility of the acetyl groups in the tightly packed chitin structure. Some CDAs contain carbohydrate binding modules (CBM) fused to the catalytic domain that seem to increase the accessibility of the chitin chains to the catalytic domain, resulting in a (slightly) enhanced deacetylase activity. Structures of the substrates of CE4 enzymes and representative deacetylated products, overview. Enzymatic action patterns for enzymes that modify in-chain units on a linear polysaccharide may be divided into three main types, designated multiple-attack, multiple-chain, and single-chain mechanisms. The enzyme from Puccinia graminis is not active on insoluble polymers such as alpha- or beta-chitin. The sequence of the products obtained by enzymatic deacetylation of tetramers to hexamers reveals that the enzyme specifically deacetylates all but the last two GlcNAc units on the non-reducing end via a multiple-chain mechanism [Puccinia graminis f. sp. tritici, Puccinia graminis f. sp. tritici race SCCL, Puccinia graminis f. sp. tritici CRL 75-36-700-3]; substrate recognition and specificity of the chitin deacetylase. Most CDAs are highly inactive on crystalline chitin and have a preference for soluble chitins, such as glycol-chitin or chitin oligomers, as well as partially deacetylated chitin (chitosans). The inactivity on insoluble chitin is most likely due to the inaccessibility of the acetyl groups in the tightly packed chitin structure. Some CDAs contain carbohydrate binding modules (CBM) fused to the catalytic domain that seem to increase the accessibility of the chitin chains to the catalytic domain, resulting in a (slightly) enhanced deacetylase activity. Structures of the substrates of CE4 enzymes and representative deacetylated products, overview. No activity on peptidoglycan. The enzyme is inactive towards GlcNAc, and catalyzes the mono-deacetylation of (GlcNAc)2. The deacetylation rate exhibits a counter-intuitive relationship with the length of the chitooligosaccharide substrates: odd-numbered chitooligosaccharides (DP5, DP3) have higher apparent rate constants than even-numbered oligomers (DP4, DP2). Monitoring of products formation with the DP6 substrate showed that the first deacetylation event occurs at random positions, except for the reducing end, which reacts much more slowly to yield the fully deacetylated product [Aspergillus nidulans]; substrate recognition and specificity of the chitin deacetylase. Most CDAs are highly inactive on crystalline chitin and have a preference for soluble chitins, such as glycol-chitin or chitin oligomers, as well as partially deacetylated chitin (chitosans). The inactivity on insoluble chitin is most likely due to the inaccessibility of the acetyl groups in the tightly packed chitin structure. Some CDAs contain carbohydrate binding modules (CBM) fused to the catalytic domain that seem to increase the accessibility of the chitin chains to the catalytic domain, resulting in a (slightly) enhanced deacetylase activity. Structures of the substrates of CE4 enzymes and representative deacetylated products, overview. NodB is active on chitooligosaccharides from DP2 to DP5 with no differences in kcat, but Km decreases with increasing DP. Specifically, kcat/KM is 5fold higher for DP5 than for DP2 substrates. DP4 or DP5 substrates are the natural substrates depending on the rhizobial strain. NodB only deacetylates the non-reducing end residue, but traces of a second deacetylation event are seen upon long incubations [Sinorhizobium meliloti]; substrate recognition and specificity of the chitin deacetylase. Most CDAs are highly inactive on crystalline chitin and have a preference for soluble chitins, such as glycol-chitin or chitin oligomers, as well as partially deacetylated chitin (chitosans). The inactivity on insoluble chitin is most likely due to the inaccessibility of the acetyl groups in the tightly packed chitin structure. Some CDAs contain carbohydrate binding modules (CBM) fused to the catalytic domain that seem to increase the accessibility of the chitin chains to the catalytic domain, resulting in a (slightly) enhanced deacetylase activity. Structures of the substrates of CE4 enzymes and representative deacetylated products, overview. PcCDA deacetylates chitooligosaccharides, requiring at least four GlcNAc units in order to be active, but it prefers longer substrates. For DP4 and DP5 substrates, it first deacetylates the penultimate residue from the non-reducing end, and continues to the next residue towards the reducing end, with a pattern of acetylation [Pochonia chlamydosporia, Pochonia chlamydosporia 170]
Substrates and products: substrate recognition and specificity of the chitin deacetylase. Most CDAs are highly inactive on crystalline chitin and have a preference for soluble chitins, such as glycol-chitin or chitin oligomers, as well as partially deacetylated chitin (chitosans). The inactivity on insoluble chitin is most likely due to the inaccessibility of the acetyl groups in the tightly packed chitin structure. Some CDAs contain carbohydrate binding modules (CBM) fused to the catalytic domain that seem to increase the accessibility of the chitin chains to the catalytic domain, resulting in a (slightly) enhanced deacetylase activity. Structures of the substrates of CE4 enzymes and representative deacetylated products, overview. PesCDA acts better on colloidal chitin as substrate, but it is also active on chitosans with a degree of acetylation (DA) of 10-60% (higher activity with a higher DA), as well as on chitooligosaccharides. It is not able to deacetylate crystalline chitin, neither alpha- or beta-allomorphs. Enzymatic action patterns for enzymes that modify in-chain units on a linear polysaccharide may be divided into three main types, designated multiple-attack, multiple-chain, and single-chain mechanisms [Pestalotiopsis sp.]; substrate recognition and specificity of the chitin deacetylase. Most CDAs are highly inactive on crystalline chitin and have a preference for soluble chitins, such as glycol-chitin or chitin oligomers, as well as partially deacetylated chitin (chitosans). The inactivity on insoluble chitin is most likely due to the inaccessibility of the acetyl groups in the tightly packed chitin structure. Some CDAs contain carbohydrate binding modules (CBM) fused to the catalytic domain that seem to increase the accessibility of the chitin chains to the catalytic domain, resulting in a (slightly) enhanced deacetylase activity. Structures of the substrates of CE4 enzymes and representative deacetylated products, overview. The enzyme from Colletotrichum lindemuthianum is able to fully deacetylate chitooligosaccharides with a DP equal to or greater than 3, while it only deacetylates the non-reducing GlcNAc of N,N'-diacetylchitobiose. This enzyme is reversible, as it is also able to catalyze the acetylation of chitosan oligomers [Colletotrichum lindemuthianum]; substrate recognition and specificity of the chitin deacetylase. Most CDAs are highly inactive on crystalline chitin and have a preference for soluble chitins, such as glycol-chitin or chitin oligomers, as well as partially deacetylated chitin (chitosans). The inactivity on insoluble chitin is most likely due to the inaccessibility of the acetyl groups in the tightly packed chitin structure. Some CDAs contain carbohydrate binding modules (CBM) fused to the catalytic domain that seem to increase the accessibility of the chitin chains to the catalytic domain, resulting in a (slightly) enhanced deacetylase activity. Structures of the substrates of CE4 enzymes and representative deacetylated products, overview. The enzyme is active on soluble glycol-chitin, chitosan polymers with a high DA, and chitooligosaccharides, and shows low activity on insoluble alpha- and beta-chitin, which is reduced further by deletion of the CBM domains. On chitooligosaccharides, it is active against oligomers with a DP >2, leading to fully deacetylated products. Enzymatic action patterns for enzymes that modify in-chain units on a linear polysaccharide may be divided into three main types, designated multiple-attack, multiple-chain, and single-chain mechanisms. The mode of action of Podospora anserina CDA on DP3 and DP4 substrates reveals that it follows a multiple-chain mechanism. With the trimer, all possible isomers are found for both mono- and di-deacetylated intermediate products, although the first deacetylation event has a clear preference for the reducing end. This is not the case for the tetramer and pentamer substrates, where the residue next to the reducing end is preferentially deacetylated first, with the second deacetylation occurring mainly next to the existing GlcNH2 unit on either side. Overall, larger oligomers are deacetylated faster, with deacetylation of the reducing end occurring as a late event [Podospora anserina]
Substrates and products: N,N'-diacetylchitobiose + H2O <=> deacetylated chitooligosaccharides + acetate (the enzyme deacetylates the non-reducing GlcNAc of N,N'-diacetylchitobiose) [Colletotrichum lindemuthianum]; N,N'-diacetylchitobiose + H2O <=> ? [Aspergillus nidulans]
Metals and ions: Co2+ (required) [Colletotrichum lindemuthianum, Aspergillus nidulans]; Mg2+ (required) [Sinorhizobium meliloti]; Mn2+ (required) [Sinorhizobium meliloti]; Zn2+ (required) [Vibrio parahaemolyticus, Podospora anserina, Colletotrichum lindemuthianum, Vibrio cholerae, Amylomyces rouxii]
Inhibitors (-): Ni2+ (required) [Arthrobacter sp. Hiyo8]
Function: evolution (the enzyme belongs to the carbohydrate esterases family 4 (CE4 enzymes) which includes chitin and peptidoglycan deacetylases, acetylxylan esterases, and poly-N-acetylglucosamine deacetylases that act on structural polysaccharides, altering their physicochemical properties, and participating in diverse biological functions. Substrate recognition and specificity of chitin deacetylases and related family 4 carbohydrate esterases, overview. Enzymatic action patterns for enzymes that modify in-chain units on a linear polysaccharide may be divided into three main types, designated multiple-attack, multiple-chain, and single-chain mechanisms) [Vibrio parahaemolyticus, Podospora anserina, Colletotrichum lindemuthianum, Vibrio cholerae, Amylomyces rouxii, Sinorhizobium meliloti, Aspergillus nidulans, Puccinia graminis f. sp. tritici, Pestalotiopsis sp., Pochonia chlamydosporia, Arthrobacter sp. Hiyo8]; the chitin deacetylase from Colletotrichum lindemuthianum follows the multiple-chain mechanism, in which the enzyme forms an active enzyme-polymer complex, and catalyzes the hydrolysis of only one acetyl group before it dissociates and forms a new active complex [Colletotrichum lindemuthianum]; the chitin deacetylase from Mucor rouxii follows the multiple-attack mechanism, in which binding of the enzyme to the polysaccharide chain is followed by a number of sequential deacetylations, after which the enzyme binds to another chain [Amylomyces rouxii]; the chitin deacetylase from Rhizobium follows the single-chain mechanism, which refers to processive enzymes in which a number of catalytic events occur on a single substrate molecule, leading to sequential deacetylation [Sinorhizobium meliloti]; the chitin deacetylase from Vibrio follows the single-chain mechanism, which refers to processive enzymes in which a number of catalytic events occur on a single substrate molecule, leading to sequential deacetylation [Vibrio parahaemolyticus, Vibrio cholerae]; the enzyme from Pestalotiopsis sp. follows a multiple-chain mechanism in which all residues are deacetylated, except the reducing end, and the last two GlcNAc residues from the non-reducing end, with a pattern of deacetylation [Pestalotiopsis sp.]; physiological function (chitin and peptidoglycan deacetylases are not only involved in cell wall morphogenesis and remodeling in fungi and bacteria, but they are also used by pathogenic microorganisms to evade host defense mechanisms. Likewise, biofilm formation in bacteria requires partial deacetylation of extracellular polysaccharides mediated by poly-N-acetylglucosamine deacetylases) [Vibrio parahaemolyticus, Podospora anserina, Colletotrichum lindemuthianum, Vibrio cholerae, Amylomyces rouxii, Puccinia graminis f. sp. tritici, Pestalotiopsis sp., Pochonia chlamydosporia, Arthrobacter sp. Hiyo8]; physiological function (chitin and peptidoglycan deacetylases are not only involved in cell wall morphogenesis and remodeling in fungi and bacteria, but they are also used by pathogenic microorganisms to evade host defense mechanisms. Likewise, biofilm formation in bacteria requires partial deacetylation of extracellular polysaccharides mediated by poly-N-acetylglucosamine deacetylases. Enzyme AnCDA is secreted into the extracellular medium to deacetylate the chitin oligomers produced by chitinases during cell autolysis) [Aspergillus nidulans]; physiological function (chitin and peptidoglycan deacetylases are not only involved in cell wall morphogenesis and remodeling in fungi and bacteria, but they are also used by pathogenic microorganisms to evade host defense mechanisms. Likewise, biofilm formation in bacteria requires partial deacetylation of extracellular polysaccharides mediated by poly-N-acetylglucosamine deacetylases. NodB deacetylases are involved in the biosynthesis of Nod factors, the morphogenic signal molecules produced by rhizobia, which initiate the development of root nodules in leguminous plants) [Sinorhizobium meliloti]
Localisation: extracellular (the enzyme is secreted) [Colletotrichum lindemuthianum, Aspergillus nidulans, Arthrobacter sp. Hiyo8]; in fungi, periplasmic CDAs are generally tightly coupled to a chitin synthase to rapidly deacetylate newly synthesized chitins before their maturation and crystallization. Extracellular CDAs are secreted to alter the physicochemical properties of the cell wall to either protect the cell wall from exogenous chitinases or to initiate autolysis [Vibrio parahaemolyticus, Podospora anserina, Colletotrichum lindemuthianum, Vibrio cholerae, Amylomyces rouxii, Sinorhizobium meliloti, Aspergillus nidulans, Puccinia graminis f. sp. tritici, Pestalotiopsis sp., Pochonia chlamydosporia, Arthrobacter sp. Hiyo8]
Subunits: the enzyme protein is composed of the CE4 domain flanked by two CBM18 domains [Podospora anserina]
Crystal structure: crystal structure PDB ID 2IW0 [Colletotrichum lindemuthianum]; crystal structure PDB ID 2Y8U [Aspergillus nidulans]; crystal structure PDB ID 3WX7 [Vibrio parahaemolyticus]; crystal structure PDB ID 4NY2 [Vibrio cholerae]; crystal structure PDB ID 5LFZ [Arthrobacter sp. Hiyo8]
Cloning: recombinant expression of the enzyme in Hansenula polymorpha as a full length protein composed of the CE4 domain flanked by two CBM18 domains [Podospora anserina]
Application: agriculture (the enzyme is used as a biocontrol agent against a number of plant parasitic nematodes in food-security crops) [Pochonia chlamydosporia]
Names used: AnCDA [Aspergillus nidulans]; ArCE4 [Arthrobacter sp. Hiyo8]; CDA [Vibrio parahaemolyticus, Podospora anserina, Colletotrichum lindemuthianum, Vibrio cholerae, Amylomyces rouxii, Sinorhizobium meliloti, Aspergillus nidulans, Puccinia graminis f. sp. tritici, Pestalotiopsis sp., Pochonia chlamydosporia, Arthrobacter sp. Hiyo8]; chitin deacetylase 1 [Arthrobacter sp. Hiyo8]; MrCDA [Amylomyces rouxii]; NodB [Sinorhizobium meliloti]; NodB deacetylase [Sinorhizobium meliloti]; PaCDA [Podospora anserina]; PcCDA [Pochonia chlamydosporia]; PesCDA [Pestalotiopsis sp.]; PgtCDA [Puccinia graminis f. sp. tritici]; VcCDA [Vibrio cholerae]; VpCDA [Vibrio parahaemolyticus]